MNXR103879: RE3340

Reaction: NADH (MNXM10) + 3,5-dioxo-12(S)-hydroxy-eicosa-8E,10E,14Z-trienoyl-CoA (MNXM162899) + H(+) (MNXM1) = 3(S),12(S)-dihydroxy-5-oxo-eicosa-8E,10E,14Z-trienoyl-CoA (MNXM162896) + NAD(+) (MNXM8)
Mass and charge balanced.

The same reaction in each source database:
- BiGG RE3340C (RE3340): H+ + Nicotinamide adenine dinucleotide - reduced + 3,5-dioxo-12(S)-hydroxy-eicosa-8E,10E,14Z-trienoyl-CoA = Nicotinamide adenine dinucleotide + 3(S),12(S)-dihydroxy-5-oxo-eicosa-8E,10E,14Z-trienoyl-CoA
- BiGG RE3340M (RE3340): H+ + Nicotinamide adenine dinucleotide - reduced + 3,5-dioxo-12(S)-hydroxy-eicosa-8E,10E,14Z-trienoyl-CoA = Nicotinamide adenine dinucleotide + 3(S),12(S)-dihydroxy-5-oxo-eicosa-8E,10E,14Z-trienoyl-CoA
- BiGG RE3340X (RE3340): H+ + Nicotinamide adenine dinucleotide - reduced + 3,5-dioxo-12(S)-hydroxy-eicosa-8E,10E,14Z-trienoyl-CoA = Nicotinamide adenine dinucleotide + 3(S),12(S)-dihydroxy-5-oxo-eicosa-8E,10E,14Z-trienoyl-CoA
